Organism: Homo sapiens
Type: enzyme
EC: 2.7.4.4, 2.7.4.6
Location: Mitochondrion matrix
General function: Involved in ATP binding
Specific function: Catalyzes the reversible transfer of the terminal phosphate group between ATP and AMP. May also be active with GTP (By similarity).
Domains: ADK (PF00406), ADK_lid (PF05191)

Reactions
Adenosine triphosphate + Adenosine monophosphate = ADP (experimental data; R00127)
reaction R01547 (experimental data)

Associated metabolites
Adenosine monophosphate; Adenosine triphosphate; Deoxyadenosine monophosphate; ADP; dADP

Pathways
Purine metabolism (map00230)

Gene Ontology
Biological process: response to organic cyclic compound; response to organic nitrogen; ATP metabolic process; AMP metabolic process; GTP metabolic process
Cellular component: mitochondrial matrix
Function: binding; catalytic activity; nucleotide kinase activity; phosphotransferase activity, phosphate group as acceptor; transferase activity; transferase activity, transferring phosphorus-containing groups; kinase activity; nucleobase, nucleoside, nucleotide kinase activity; nucleoside binding; purine nucleoside binding; adenyl nucleotide binding; adenyl ribonucleotide binding; atp binding; adenylate kinase activity
Molecular function: ATP binding; GTP binding; adenylate kinase activity; nucleoside triphosphate adenylate kinase activity
Process: metabolic process; nitrogen compound metabolic process; cellular nitrogen compound metabolic process; nucleobase, nucleoside, nucleotide and nucleic acid metabolic process

References
PMID 14702039, PMID 15489334, PMID 16710414, PMID 1639383

Protein: Adenylate kinase isoenzyme 4, mitochondrial (gene AK4, UniProt P27144, HMDBP00586, locus 1p31.3); also called ATP-AMP transphosphorylase, Adenylate kinase 3-like